Candidate Homo sapiens genes, from OCR of the figure and alias matching: IL27RA, IFNGR1, TLR9, MYD88, TLR7, SOCS1, OAS1, OAS2, OASL, IFIT2, OAS3, AIM2, TRIM22, IFIT1, TRIM21, SYK, MX1, TRIM5, EIF2AK2, APOBEC3F, IFIH1, IRF7, FGR, IRF8, APOBEC3G, ISG20, ADAR, PLAC8

Caption: The pathway depicted includes the 27 genes of the of the 'antimicrobial response' pathway that showed increased activation following IFN-β exposure of LCLs (activation score Z = 2.779) by Ingenuity analysis. In addition, genes outlined in blue were manually added to the pathway based on their known participation in the innate response in B cells or other leukocytes, and include TLR7 and TLR9 , TRIM21 and TRIM5 –. Only direct connections are featured, and subcellular location of gene products is as suggested by Ingenuity knowledge base. In green- down-regulated genes; in red- up-regulated genes, color intensity is proportional to the fold change in expression levels following IFN-β exposure.
Paper: Gene Expression Profiling of the Response to Interferon Beta in Epstein-Barr-Transformed and Primary B Cells of Patients with Multiple Sclerosis. Rana Khsheibun, et al. PLoS One. 2014;9(7):e102331. PMC4099420, F6
Pathway figure: Gene Expression Profiling of the Response to Interferon Beta in Epstein-Barr-Transformed and Primary B Cells of Patients with Multiple Sclerosis
